Relations of Homo sapiens ATP6AP2 in Comparative Toxicogenomics Database, through Pathway Commons

ATP6AP2 is affected by 4,4'-sulfonyldiphenol [PMID 31601247]; Lactic Acid [PMID 30851411]; N(alpha)-methyl-L-tryptophan [PMID 31054353]; Vanadium [PMID 19000753]; Vitamin E [PMID 19244175]; acrolein [PMID 32699268]; aflatoxin B1 [PMID 21641981]; alpha-pinene [PMID 32699268]; aristolochic acid A [PMID 33212167]; arsenite(3-) [PMID 23974009]; auramine O [PMID 28722353]; benzo[a]pyrene [PMID 27901495]; bisphenol A [PMID 33376534]; chloropicrin [PMID 26352163]; cisplatin [PMID 27392435]; cobalt dichloride [PMID 19376846]; dexamethasone [PMID 19853017]; dicrotophos [PMID 28302478]; doxorubicin [PMID 29803840]; ethyl methanesulfonate [PMID 23649840]; formaldehyde [PMID 23649840]; lead(0) [PMID 19921347, 28903495]; methyl methanesulfonate [PMID 23649840]; ozone [PMID 32699268]; paracetamol [PMID 22230336].
ATP6AP2 is affected by perfluorooctanoic acid [PMID 26879310]; potassium chromate [PMID 22714537]; silicon dioxide [PMID 25895662]; sunitinib [PMID 31533062]; trichostatin A [PMID 28542535]; valproic acid [PMID 23179753, 23527032, 25979313, 27188386, 28001369, 29501571 and 1 more]; volatile organic compound [PMID 32699268].